Organism: Buchnera aphidicola subsp. Acyrthosiphon pisum (strain APS) (Acyrthosiphon pisum symbiotic bacterium)

Sub-pathway: coproporphyrinogen-III from 5-aminolevulinate
Step 2 of 4: Porphobilinogen deaminase, gene hemC (BU591), UniProt P57651, EC 2.5.1.61
  4 porphobilinogen + H2O = hydroxymethylbilane + 4 NH4(+) [RHEA:13185]
  Cofactors: dipyrromethane
  Function: Tetrapolymerization of the monopyrrole PBG into the hydroxymethylbilane pre-uroporphyrinogen in several discrete steps.

Pathway: protoporphyrin-IX biosynthesis (porphyrin-containing compound metabolism) in Buchnera aphidicola subsp. Acyrthosiphon pisum (strain APS) (Acyrthosiphon pisum symbiotic bacterium).
